# sms-1 (Phosphatidylcholine:ceramide cholinephosphotransferase 1, Q9U3D4), Caenorhabditis elegans

Lipid metabolism enzyme curated in SwissLipids (SLP:000000013). Curated reactions: 1.

- 1,2-diacyl-sn-glycero-3-phosphocholine + Ceramide (iso-d17:1(4E)) => 1,2-diacyl-sn-glycerol + Sphingomyelin (iso-d17:1(4E)) [RHEA:34608]